Regulated operon: yoaH
Organism: Bacillus subtilis 168
Source: DBTBS 4.1

Genes
Genes Synonyms Direction Genome position Function COG ID
yoaH
- 2029429..2031114 COG0840NT

Operon evidence: Northern blotting (1.6 kb transcript)
Reference: Serizawa M, et al. (2004), Genbank AF027868
Comments: Serizawa mentions that the terminator is downstream of yoaH; in the Genbank sequence, the terminator overlaps the gene.

Promoters

Binding factor Regulation Location Absolute position Binding seq.(cis-element) Experimental evidence
SigD Promoter ND 2031192..2031238 TATCACTATAAAACTTGATAACACGTGTCGATATTATGGACATGAGC Serizawa M, et al. (2004): AR NB

Terminator

Terminator sequence Absolute position Position from stop codon Free energy [kcal/mol] Downstream of
CTTACGTGCAACCCCCATCTTATTCGGTGGGGGTTGGCTACTTTTACTGTGGTTGT
     >>>>>>>>>>>>>>      <<<<<<<<<<<<<
2029383..2029415
14..46
-22.6
yoaH
